Enzyme class EC 1.4.5.-: Oxidoreductases > Acting on the CH-NH2 group of donors > With a quinone or similar compound as acceptor

Members:

- EC 1.4.5.1: D-amino acid dehydrogenase (quinone). a D-alpha-amino acid + a quinone + H2O = a 2-oxocarboxylate + a quinol + NH4(+)
